4,5,6,7-tetrabromobenzotriazole
Homo sapiens, Comparative Toxicogenomics Database, MeSH C405354

Interactions in context:
- [4,5,6,7-tetrabromobenzotriazole co-treated with TNFSF10 protein] results in increased expression of BAX protein (PMID 16489027)
- [4,5,6,7-tetrabromobenzotriazole co-treated with TNFSF10 protein] results in decreased expression of BCL2 protein (PMID 16489027)
- [4,5,6,7-tetrabromobenzotriazole co-treated with TNFSF10 protein] results in decreased expression of BCL2L1 protein (PMID 16489027)
- [4,5,6,7-tetrabromobenzotriazole co-treated with TNFSF10 protein] results in increased cleavage of and results in increased activity of CASP3 protein (PMID 16489027)
- [4,5,6,7-tetrabromobenzotriazole co-treated with TNFSF10 protein] results in increased activity of CASP8 protein (PMID 16489027)
- [4,5,6,7-tetrabromobenzotriazole co-treated with TNFSF10 protein] results in increased cleavage of and results in increased activity of CASP9 protein (PMID 16489027)
- 4,5,6,7-tetrabromobenzotriazole inhibits the reaction [[Zinc co-treated with pyrithione] promotes the reaction [CSNK2A1 protein binds to SLC39A7 protein]] (PMID 22317921)
- 4,5,6,7-tetrabromobenzotriazole inhibits the reaction [Rotenone results in increased expression of DNM1L protein] (PMID 37156403)
- 4,5,6,7-tetrabromobenzotriazole inhibits the reaction [Acrylamide results in decreased activity of IKZF1 protein] (PMID 20708675)
- 4,5,6,7-tetrabromobenzotriazole inhibits the reaction [Rotenone results in increased lipidation of MAP1LC3B protein] (PMID 37156403)
- 4,5,6,7-tetrabromobenzotriazole inhibits the reaction [Rotenone results in increased expression of PINK1 protein] (PMID 37156403)
- 4,5,6,7-tetrabromobenzotriazole inhibits the reaction [Rotenone results in increased expression of PRKN protein] (PMID 37156403)

Effects on cell and tissue processes:
- 4,5,6,7-tetrabromobenzotriazole inhibits the reaction [[Rotenone results in increased mitophagy] which results in increased expression of DNM1L protein], in Neurons, Cell Line, Tumor, Mitochondria (PMID 37156403)
- 4,5,6,7-tetrabromobenzotriazole inhibits the reaction [[Rotenone results in increased mitophagy] which results in increased expression of PINK1 protein], in Neurons, Cell Line, Tumor, Mitochondria (PMID 37156403)
- 4,5,6,7-tetrabromobenzotriazole inhibits the reaction [[Rotenone results in increased mitophagy] which results in increased expression of PRKN protein], in Neurons, Cell Line, Tumor, Mitochondria (PMID 37156403)
- 4,5,6,7-tetrabromobenzotriazole inhibits the reaction [[Rotenone results in increased mitophagy] which results in increased lipidation of MAP1LC3B protein], in Neurons, Cell Line, Tumor, Mitochondria (PMID 37156403)
